Glyoxylate cycle in Streptomyces arenae

Class: Carbohydrate metabolism

Sub-pathway: (S)-malate from isocitrate
Step 2 of 2: Malate synthase, gene aceB, UniProt P77947, EC 2.3.3.9
  glyoxylate + acetyl-CoA + H2O = (S)-malate + CoA + H(+) [RHEA:18181]
  Location: Cytoplasm
